Organism: Homo sapiens
EC: 3.6.5.-
Location: Membrane; Multi-pass membrane protein (Potential)
General function: Involved in GTPase activity
Specific function: Binds GTP, GDP and GMP
Domains: GBP (PF02263), GBP_C (PF02841)

Associated metabolites:
Guanosine triphosphate

Gene Ontology:
Function: nucleotide binding; gtpase activity; gtp binding; guanyl ribonucleotide binding; guanyl nucleotide binding; nucleoside-triphosphatase activity; purine nucleotide binding; pyrophosphatase activity; hydrolase activity, acting on acid anhydrides, in phosphorus-containing anhydrides; hydrolase activity, acting on acid anhydrides; hydrolase activity; catalytic activity; binding

References:
PMID 15489334, PMID 16710414, PMID 11230166

Protein: Guanylate-binding protein 3 (gene GBP3, UniProt Q9H0R5, HMDBP08416, locus 1p22.2); also called GBP-3, GTP-binding protein 3, Guanine nucleotide-binding protein 3